Automatic matches of the figure's words to Homo sapiens gene names (unchecked): SRC, ATG7, FOXM1, RASGRF2, MMP14, PAK3, MRAS, FOXO1, SGK1, CDK1, BAD, E2F1, CXCR4, EBF1, HEY1, RFX5, CYP3A4, ACAT1, NPY1R
Automatic matches of the figure's words to Mus musculus gene names (unchecked): Src, Atg7, Foxm1, Rasgrf2, Mmp14, Pak3, Mras, ras, Foxo1, Sgk1, Fasl, Cdk1, Bad, E2f1, Cxcr4, Ebf1, Hey1, Rfx5, Acat1, Npy1r

Caption: The mechanism of transcription factors and miRNAs interaction affecting the progression of HCC disease. These solid lines represent regulatory relationships and signal pathways that have been experimentally verified, and the dotted lines represent our results of bioinformatics analysis. The molecules involved in the signaling pathway refer to the gene family such as PIK3 family, RAS family, but not the specific gene name. Sharp arrows represent activation and flat arrows represent inhibition. Red represents up-regulated genes and green represents down-regulated genes the difference analysis.
Paper: Transcription Factors and Methylation Drive Prognostic miRNA Dysregulation in Hepatocellular Carcinoma. Shijie Qin, et al. Front Oncol. 2021;11:691115. PMC8297977, F6
Pathway figure: Transcription Factors and Methylation Drive Prognostic miRNA Dysregulation in Hepatocellular Carcinoma
